Organism: Homo sapiens
Source: UniProt tissue, tissue

Members (2):
NENF, UEVLD

Category: Carcinomas of the uterine cervix